HRH3: innate immunity interactions
Curated in InnateDB. Organism: Homo sapiens.

HRH3 physically associates with CLIC4 (physical association). pull down, PMID 18302930
HRH3 physically associates with CLIC4 (physical association). two hybrid, PMID 18302930